Regulated entity: PDE4B
Type: protein
Organism: Homo sapiens
Identifier: Q07343
Protein name: 3',5'-cyclic-AMP phosphodiesterase 4B

Curated causal relations that act on it:
- MAPK1 (Mitogen-activated protein kinase 1) up-regulates the activity of PDE4B by phosphorylation at Ser659 (YQSMIPQsPSPPLDE).
  Evidence (PMID 11030732; in vitro): The short-form PDE4B2 isoenzyme was activated by Erk2 phosphorylation. These functional changes in PDE activity were mimicked by mutation of the target serine for Erk2 phosphorylation to the negatively charged amino acid, aspartic acid.
- PKA (protein family: PRKACA, PRKACG, PRKACB) up-regulates the activity of PDE4B by phosphorylation at Ser133 (GHSQRREsFLYRSDS).
  Evidence (PMID 12023945; Chlorocebus aethiops, COS-1 cell; done): Long PDE4 isoforms from all four sub-families can be phosphorylated by protein kinase A (PKA). This leads to an increase in their activity and may thus contribute to cellular desensitization processes in cells where these isoforms are selectively expressed.These were Ser89Ala-PDE4A8, Ser133Ala-PDE4B1, Ser13Ala-PDE4C2 and Ser126Ala-PDE4D5.
  Evidence (PMID 12023945; Chlorocebus aethiops, COS-1 cell): Phosphorylation of long PDE4 isoforms by PKA. COS1 cells were transfected to express various long PDE4 isoforms.
- PRKACA (cAMP-dependent protein kinase catalytic subunit alpha) up-regulates the activity of PDE4B by phosphorylation at Ser56 (NLQLPPLsQRQSERA).
  Evidence (PMID 12441002; Chlorocebus aethiops, COS-7 cell): PKA-mediated phosphorylation of Ser-56 in UCR1 of PDE4B4 leads to activation of this long isoform
- GSK256066 (chemical) down-regulates PDE4B by chemical inhibition.
  Evidence (Other; Homo sapiens; Selleck)